Caption: A schematic diagram describing the protective mechanisms of p-HAP against alcohol liver injury.
Paper: P-Hydroxyacetophenone Ameliorates Alcohol-Induced Steatosis and Oxidative Stress via the NF-κB Signaling Pathway in Zebrafish and Hepatocytes. Sha Huang, et al. Front Pharmacol. 2019;10:1594. PMC6997130, F6
Pathway figure: Schematic diagram describing the protective mechanisms of p-HAP against alcohol liver injury
